A compound

[Properties]
* Formula: C11H15NO2
* Exact mass: 193.1103
* Mol weight: 193.24

[Classification]
* Pesticides > Pesticides > Insecticides > Carbamate insecticides

The compound described above: Isoprocarb
KEGG compound C18418

[Cross-references]
* CAS: 2631-40-5
* PubChem: 124489092
